# alpha-1,4-digalacturonate transport system permease protein
KEGG ortholog K17242
Symbol: aguF

Pathways
* ABC transporters (map02010)

Functional classification
* KEGG Orthology (KO) > Brite Hierarchies > Protein families: signaling and cellular processes > Transporters
* Transporters > ABC transporters, prokaryotic type > Saccharide, polyol, and lipid transporters > Alpha-1,4-digalacturonate transporter

Cross-references
* COG: COG1175
* TC: 3.A.1.1.39

References
* Nanavati DM et al. Several archaeal homologs of putative oligopeptide-binding proteins encoded by Thermotoga maritima bind sugars. Appl Environ Microbiol 72:1336-45 (2006) doi:10.1128/AEM.72.2.1336-1345.2006
